# SLC59 Sodium-dependent lysophosphatidylcholine symporter family
Organism: Homo sapiens
Source: scConnect, family

Members (2):
- MFSD2A, MFSD2B